DVU2894 regulon
Lawsonia intracellularis PHE/MN1-00, RegPrecise 3

Biological process: Motility
Regulator family: Fis
Regulator locus tag: LI1092
Regulog: DVU2894 - Desulfovibrionales
Regulator type: Transcription factor
Size: 6 genes in 3 operons
Method: comparative genomics reconstruction; positions are relative to the first gene's start codon

Regulated operons:
Operon flgG-flgI-flgJ
  Site: CGTCAATATACTGGCA at -425 (score 4.8)
  flgG (LI0743): Flagellar L-ring protein FlgH
  flgI (LI0744): Flagellar P-ring protein FlgI
  flgJ (LI0745): Flagellar protein FlgJ [peptidoglycan hydrolase] (EC 3.2.1.-)
Operon LI1017-LI1016
  Site: CGTCAACTTATTGACT at -436 (score 5)
  LI1017: hypothetical protein
  LI1016: hypothetical protein
Operon LI1092
  Site: TGTCAGACTCTTGACA at -70 (score 4.9)
  LI1092: sigma-54 dependent transcriptional regulator, Fis family
